MNXR148572: (5-L-glutamyl)-peptide:amino-acid 5-glutamyltransferase

Reaction: 5-L-glutamyl amino acid + Peptide = Amino acid + (5-L-Glutamyl)-peptide
Not balanced or not checked.
Compounds:
- 5-L-glutamyl amino acid (MNXM2091; chebi:77644), C7H10N2O5*, charge -1, SMILES [*]C(NC(=O)CC[C@H]([NH3+])C(=O)[O-])C(=O)[O-]
- Peptide (MNXM729064; keggC:C00012), C4H6N2O3*2, charge 0, SMILES [*]C(N)C(=O)NC([*])C(=O)O
- Amino acid (MNXM735845; keggC:C00045), C2H4NO2*, charge 0, SMILES [*]C(N)C(=O)O
- (5-L-Glutamyl)-peptide (MNXM741391; keggC:C03193), C9H13N3O6*2, charge 0, SMILES [*][C@H](NC(=O)[C@H]([*])NC(=O)CC[C@H](N)C(=O)O)C(=O)O
EC numbers: 2.3.2.2 (gamma-glutamyltransferase)

The same reaction in each source database:
- KEGG R04159 ((5-L-glutamyl)-peptide:amino-acid 5-glutamyltransferase): (5-L-Glutamyl)-peptide + Amino acid <=> Peptide + 5-L-Glutamyl amino acid
